Text mining of the figure suggests these Homo sapiens genes: TLR4, STAT3, BIK, CUL2, NAMA, DAO, EPO, TFRC, PDK1, PFKL, GAPDH, ALDOA, LDHA

Caption: The potential target enrichment in the HIF-1 signaling pathway
Paper: Study on the Pharmacological Mechanism of Icariin for the Treatment of Alzheimer’s Disease Based on Network Pharmacology and Molecular Docking Techniques. Dongwei Wang, et al. Metabolites. 2024 Jan;14(1). PMC10820555, F3
Pathway figure: Study on the Pharmacological Mechanism of Icariin for the Treatment of Alzheimer’s Disease Based on Network Pharmacology and Molecular Docking Techniques
